CLPS (Homo sapiens): relations recorded in Comparative Toxicogenomics Database

CLPS is affected by bisphenol A [PMID 31601247]; orlistat [PMID 15158758]; sodium arsenite [PMID 29319823]; valproic acid [PMID 29154799].